Organism: Brucella melitensis biotype 1 (strain ATCC 23456 / CCUG 17765 / NCTC 10094 / 16M)

Sub-pathway: CoA from (R)-pantothenate
Step 1 of 5: Pantothenate kinase, gene coaA (BMEI2039), UniProt P63808, EC 2.7.1.33
  (R)-pantothenate + ATP = (R)-4'-phosphopantothenate + ADP + H(+) [RHEA:16373]
  Location: Cytoplasm
  Evidence for the pathway: by sequence model
Step 4 of 5: Phosphopantetheine adenylyltransferase, gene coaD (BMEI0886), UniProt P63814, EC 2.7.7.3
  (R)-4'-phosphopantetheine + ATP + H(+) = 3'-dephospho-CoA + diphosphate [RHEA:19801]
  Cofactors: Mg(2+)
  Location: Cytoplasm
  Function: Reversibly transfers an adenylyl group from ATP to 4'-phosphopantetheine, yielding dephospho-CoA (dPCoA) and pyrophosphate.
  Evidence for the pathway: by sequence model
Step 5 of 5: Dephospho-CoA kinase, gene coaE (BMEI2057), UniProt P63824, EC 2.7.1.24
  3'-dephospho-CoA + ATP = ADP + CoA + H(+) [RHEA:18245]
  Location: Cytoplasm
  Evidence for the pathway: by sequence model

Pathway: coenzyme A biosynthesis (cofactor biosynthesis) in Brucella melitensis biotype 1 (strain ATCC 23456 / CCUG 17765 / NCTC 10094 / 16M).
